Relations of Homo sapiens HMGN2P27 in Comparative Toxicogenomics Database, through Pathway Commons

HMGN2P27 is affected by cadmium dichloride [PMID 26472689].